Organism: Chlamydia pneumoniae (Chlamydophila pneumoniae)

Member: Lipid-A-disaccharide synthase, gene lpxB (CPn_0965), UniProt Q9Z6U3, EC 2.4.1.182
  a lipid X + a UDP-2-N,3-O-bis[(3R)-3-hydroxyacyl]-alpha-D-glucosamine = a lipid A disaccharide + UDP + H(+) [RHEA:67828]
  Function: Condensation of UDP-2,3-diacylglucosamine and 2,3-diacylglucosamine-1-phosphate to form lipid A disaccharide, a precursor of lipid A, a phosphorylated glycolipid that anchors the lipopolysaccharide to the outer membrane of the cell.
Member: UDP-3-O-acylglucosamine N-acyltransferase, gene lpxD (CPn_0302), UniProt Q9Z8N6, EC 2.3.1.191
  a UDP-3-O-[(3R)-3-hydroxyacyl]-alpha-D-glucosamine + a (3R)-hydroxyacyl-[ACP] = a UDP-2-N,3-O-bis[(3R)-3-hydroxyacyl]-alpha-D-glucosamine + holo-[ACP] + H(+) [RHEA:53836]
  Function: Catalyzes the N-acylation of UDP-3-O-acylglucosamine using 3-hydroxyacyl-ACP as the acyl donor. Is involved in the biosynthesis of lipid A, a phosphorylated glycolipid that anchors the lipopolysaccharide to the outer membrane of the cell.
  Evidence for the pathway: by sequence model

Pathway: LPS lipid A biosynthesis (bacterial outer membrane biogenesis) in Chlamydia pneumoniae (Chlamydophila pneumoniae).
